# WEE family
Class: enzyme

Members:
protein kinase, membrane associated tyrosine/threonine 1: PKMYT1 (protein kinase, membrane associated tyrosine/threonine 1)
WEE1 G2 checkpoint kinase: WEE1 (WEE1 G2 checkpoint kinase)
WEE2 oocyte meiosis inhibiting kinase: WEE2 (WEE2 oocyte meiosis inhibiting kinase)